A lipid-related gene of Caenorhabditis elegans (LIPID MAPS Proteome Database).

GO function: ATP binding (IEA); ATPase activity, coupled to transmembrane movement of substances (IEA)
GO process: response to methylmercury (IMP)
GO component: integral component of membrane (IEA)
Domains: AAA+ ATPase domain; ABC transporter type 1, transmembrane domain; ABC transporter, conserved site; ABC_transporter-like; Multi drug resistance-associated protein; P-loop containing nucleoside triphosphate hydrolase

This is mrp-7, Protein MRP-7 (Caenorhabditis elegans).